cis-calamenene related sesquiterpenoids biosynthesis

Organisms with evidence: Cupressus, Mentha x piperita
Source: MetaCyc

Identifier: PWY-6128
Pathway class: Sesquiterpenoid Biosynthesis
Linked pathways: (2E,6E)-farnesyl diphosphate -> (2E,6E)-farnesyl diphosphate => (E)-β-farnesene + diphosphate -> farnesene biosynthesis
Expected taxonomic range: cellular organisms
Expected taxonomic range: cellular organisms
References: PMID 16083926, 17365697

Summary:
Sesquiterpenes are a large family of C15 isoprenoids, found in bacteria, fungi, insects and plants. They are derived from farnesyl diphosphate (FPP) or nerolidyl diphosphate by the action of enzymes called sesquiterpene synthases. The synthesis of sesquiterpenes from FPP is localized in the cytosol/endoplasmic reticulum boundary. E-bF occurs in a number of plants and is known to play a role in chemical communication. The well studied farnesene in aphids acts as a pheromones and deters predators. The biosynthesis of EbF in Mentha presents the possibility of engineering the EbS gene into other plants. The production of aphid deflecting farnesene products would provide the much needed defence against aphid infestation of plants [PMID 16083926].

The cis-calamenene sesquiterpenoids are found in the foliage of Cupressus bakeri as natural products. They are also isolated from Madagascan shrub Tarenna madagascariensis (Rubiaceae) [PMID 17365697].

Reactions in order:
1. (2E,6E)-farnesyl diphosphate => cis-muurola-3,5-diene + diphosphate (EC 4.2.3.67; RXN-9962)
   enzyme: cis-muurola-3,5-diene synthase [Mentha x piperita], encoded by MxPSS1 (Q5W283)
2. (2E,6E)-farnesyl diphosphate => cis-muurola-4(14),5-diene + diphosphate (EC 4.2.3.67; RXN-9963)
   enzyme: cis-muurola-4(14),5-diene synthase [Mentha x piperita], encoded by MxPSS1 (Q5W283)

Genes (1): MxPSS1
